Reaction: UDP + Pelargonidin 3-O-rutinoside + H(+) = UDP-beta-L-rhamnose + Pelargonidin 3-glucoside
Mass and charge balanced.
Compounds:
- UDP (MNXM1102128; chebi:58223), C9H11N2O12P2, charge -3, SMILES O=C1C=CN([C@@H]2O[C@H](COP(=O)([O-])OP(=O)([O-])[O-])[C@@H](O)[C@H]2O)C(=O)N1
- Pelargonidin 3-O-rutinoside (MNXM1368878; seedM:cpd09275), C27H30O14, charge 0, SMILES C[C@@H]1O[C@@H](OC[C@H]2O[C@@H](OC3=C(C4=CC=C(O)C=C4)OC4=CC(O)=CC(=O)C4=C3)[C@H](O)[C@@H](O)[C@@H]2O)[C@H](O)[C@H](O)[C@H]1O
- H(+) (MNXM1; mnx:PROTON), H, charge 1, SMILES [H+]
- UDP-beta-L-rhamnose (MNXM1104675; chebi:83836), C15H22N2O16P2, charge -2, SMILES C[C@@H]1O[C@H](OP(=O)([O-])OP(=O)([O-])OC[C@H]2O[C@@H](N3C=CC(=O)NC3=O)[C@H](O)[C@@H]2O)[C@H](O)[C@H](O)[C@H]1O
- Pelargonidin 3-glucoside (MNXM1368464; seedM:cpd08919), C21H20O10, charge 0, SMILES O=C1C=C(O)C=C2OC(C3=CC=C(O)C=C3)=C(O[C@@H]3O[C@H](CO)[C@@H](O)[C@H](O)[C@H]3O)C=C12

The same reaction in each source database:
- ModelSEED: UDP-L-rhamnose + Pelargonidin 3-glucoside = UDP + Pelargonidin 3-O-rutinoside

Names: R06802
EC numbers: 2.4.1.-
Source identifiers: ModelSEED rxn04617
MetaNetX MNXR198115
